Published model mus_musculus: Alanine, aspartate and glutamate metabolism
Organism: an organism that the file does not name
23 reactions.
The model file names no subsystems; reactions are grouped by the subsystem or pathway that their identifiers have in BiGG, VMH, KEGG or MetaCyc, so a group may be only a fragment of its pathway.

1. L-Glutamine amidohydrolase (R00256_mt)
   H2O_mt [cytosol] + L-Glutamine_mt [mitochondria] → NH3_mt [cytosol] + L-Glutamate_mt [mitochondria]

2. Carbon-dioxide:ammonia ligase (R00149_mt)
   H2O_mt [cytosol] + 2 ATP_mt [mitochondria] + CO2_mt [cytosol] + NH3_mt [cytosol] → 2 ADP_mt [mitochondria] + Orthophosphate_mt [mitochondria] + Carbamoyl phosphate_mt [mitochondria]

3. L-Glutamate:NAD+ oxidoreductase (deaminating) (R00243_mt)
   H2O_mt [cytosol] + NAD+_mt [mitochondria] + L-Glutamate_mt [mitochondria] ⇌ NADH_mt [cytosol] + NH3_mt [cytosol] + 2-Oxoglutarate_mt [cytosol] + H+_mt [cytosol]

4. Succinate-semialdehyde:NAD+ oxidoreductase (R00713_mt)
   H2O_mt [cytosol] + NAD+_mt [mitochondria] + Succinate semialdehyde_mt [mitochondria] ⇌ NADH_mt [cytosol] + Succinate_mt [mitochondria] + H+_mt [cytosol]

5. L-Alanine:2-oxoglutarate aminotransferase (R00258_mt)
   2-Oxoglutarate_mt [cytosol] + L-Alanine_mt [mitochondria] ⇌ Pyruvate_mt [cytosol] + L-Glutamate_mt [mitochondria]

6. L-Glutamate:NADP+ oxidoreductase (deaminating) (R00248_mt)
   H2O_mt [cytosol] + NADP+_mt [mitochondria] + L-Glutamate_mt [mitochondria] → NADPH_mt [mitochondria] + NH3_mt [cytosol] + 2-Oxoglutarate_mt [cytosol] + H+_mt [cytosol]

7. L-Aspartate:2-oxoglutarate aminotransferase (R00355_mt)
   2-Oxoglutarate_mt [cytosol] + L-Aspartate_mt [mitochondria] ⇌ L-Glutamate_mt [mitochondria] + Oxaloacetate_mt [mitochondria]

8. L-Glutamate 1-carboxy-lyase (R00261_mt)
   L-Glutamate_mt [mitochondria] → CO2_mt [cytosol] + 4-Aminobutanoate_mt [cytosol]

9. 4-Aminobutanoate:2-oxoglutarate aminotransferase (R01648_mt)
   2-Oxoglutarate_mt [cytosol] + 4-Aminobutanoate_mt [cytosol] ⇌ L-Glutamate_mt [mitochondria] + Succinate semialdehyde_mt [mitochondria]

10. L-Alanine:2-oxoglutarate aminotransferase (R00258)
   2-Oxoglutarate + L-Alanine ⇌ Pyruvate + L-Glutamate  (cytosol)

11. L-Alanine:glyoxylate aminotransferase (R00369)
   L-Alanine + Glyoxylate ⇌ Pyruvate + Glycine  (cytosol)

12. L-Glutamate:ammonia ligase (ADP-forming) (R00253)
   ATP + NH3 + L-Glutamate → ADP + L-Glutamine  (cytosol)

13. L-aspartate:L-glutamine amido-ligase (AMP-forming) (R00578)
   H2O + ATP + L-Aspartate + L-Glutamine → Pyrophosphate + AMP + L-Glutamate + L-Asparagine  (cytosol)

14. L-Glutamate 1-carboxy-lyase (R00261)
   L-Glutamate → CO2 + 4-Aminobutanoate  (cytosol)

15. L-Aspartate:2-oxoglutarate aminotransferase (R00355)
   2-Oxoglutarate + L-Aspartate ⇌ L-Glutamate + Oxaloacetate  (cytosol)

16. L-Glutamine:D-fructose-6-phosphate aminotransferase (hexose (R00768)
   L-Glutamine + beta-D-Fructose 6-phosphate ⇌ L-Glutamate + D-Glucosamine 6-phosphate  (cytosol)

17. L-Asparagine amidohydrolase (R00485)
   H2O + L-Asparagine → NH3 + L-Aspartate  (cytosol)

18. L-Citrulline:L-aspartate ligase (AMP-forming) (R01954)
   ATP + L-Aspartate + L-Citrulline → Pyrophosphate + AMP + N-(L-Arginino)succinate  (cytosol)

19. N-(L-Argininosuccinate) arginie-lyase (R01086)
   N-(L-Arginino)succinate ⇌ L-Arginine + Fumarate  (cytosol)

20. D-Aspartate:oxygen oxidoreductase (deaminating) (R00359)
   H2O + Oxygen + D-Aspartate → NH3 + H2O2 + Oxaloacetate  (cytosol)

21. N-Acetyl-L-aspartate amidohydrolase (R00488)
   H2O + N-Acetyl-L-aspartate → Acetate + L-Aspartate  (cytosol)

22. L-1-Pyrroline-5-carboxylate:NAD+ oxidoreductase (R00707_mt)
   H2O_mt [cytosol] + NAD+_mt [mitochondria] + L-Glutamate 5-semialdehyde_mt [mitochondria] → NADH_mt [cytosol] + L-Glutamate_mt [mitochondria] + H+_mt [cytosol]

23. L-1-Pyrroline-5-carboxylate:NAD+ oxidoreductase (R00708_mt)
   H2O_mt [cytosol] + NADP+_mt [mitochondria] + L-Glutamate 5-semialdehyde_mt [mitochondria] → NADPH_mt [mitochondria] + L-Glutamate_mt [mitochondria] + H+_mt [cytosol]